Organism: Rattus norvegicus
Source: PhosphoSitePlus regulatory sites

Modified sites with a known effect (1):
- S139 phosphorylation: GKKASQAsQEY____ | process: DNA repair, induced | PMID 33737606

Protein: H2ax (H2A.X variant histone)
Protein type: DNA repair, damage; DNA-binding; Helicase
UniProt: D3ZXP3
